Ortholog: ribonuclease VapC22
KEGG ortholog K28279
Symbol: vapC22
EC: 3.1.-.-

[Genes in model organisms]
- Synechocystis sp. PCC 6803: sll0205, sll0525
